MNXR104795: Tetracosatetraenoic acid n-6 exchange

Reaction: tetracosatetraenoic acid n-6 [side 1] = tetracosatetraenoic acid n-6 [side 2]
Mass and charge balanced. Transport between compartments.
Compounds:
- tetracosatetraenoic acid n-6 (MNXM12999; chebi:187924), C24H40O2, charge 0, SMILES CCCCCCCCCCCCCCC/C=C/C=C/C=C/C=C/C(=O)O

The same reaction in each source database:
- BiGG EX_tettet6_e (Tetracosatetraenoic acid n-6 exchange): Tetracosatetraenoic acid n-6 [model boundary] = Tetracosatetraenoic acid n-6 [extracellular]
- BiGG TETTET6t (Fatty acid transport via diffusion): Tetracosatetraenoic acid n-6 [cytosol] = Tetracosatetraenoic acid n-6 [extracellular]
